Med28 (MGI:MGI:1914249)
GO-CAM causal activity model. Organism: Mus musculus.

Annotated activities:
- Med28 acts causally upstream of or within negative regulation of smooth muscle cell differentiation [PMID 17848560]
- Med28 acts causally upstream of or within stem cell population maintenance (acts on population of epiblast cell) [PMID 20720539]
- Med28 has protein binding; input Grb2 [PMID 15467741]
Other statements:
- Med28 (located in cortical actin cytoskeleton) [PMID 15467741]
- Med28 (located in cytoskeleton) [PMID 15467741]
- Med28 (part of mediator complex) [PMID 20508642]